Ortholog: trimethylamine-oxide aldolase
KEGG ortholog K28979
Symbol: tdm
EC: 4.1.2.32

Reactions catalysed:
- Trimethylamine N-oxide <=> Dimethylamine + Formaldehyde (R02512)

Pathways:
- Methane metabolism (map00680)
- Metabolic pathways (map01100)
- Microbial metabolism in diverse environments (map01120)

Functional classification:
- Enzymes > 4. Lyases > 4.1  Carbon-carbon lyases > 4.1.2  Aldehyde-lyases > 4.1.2.32  trimethylamine-oxide aldolase

Cross-references:
- COG: COG0404 COG3665
- GO: 0050352

References:
- Lidbury I et al. Trimethylamine N-oxide metabolism by abundant marine heterotrophic bacteria. Proc Natl Acad Sci U S A 111:2710-5 (2014) PMID:24550299
